Heme O biosynthesis in Paracidovorax citrulli (strain AAC00-1) (Acidovorax citrulli)

Class: Porphyrin-containing compound metabolism

Sub-pathway: heme O from protoheme
Step 1 of 1: Protoheme IX farnesyltransferase, gene ctaB (Aave_3899), UniProt A1TU04, EC 2.5.1.141
  heme b + (2E,6E)-farnesyl diphosphate + H2O = Fe(II)-heme o + diphosphate [RHEA:28070]
  Location: Cell inner membrane; Multi-pass membrane protein
  Evidence for the pathway: by sequence model
